MNXR161340: Phospholipid: diacylglycerol acyltransferase (16:1(9Z)/20:5(5Z,8Z,11Z,14Z,17Z)/16:0)

Reaction: 1,2-Diacyl-sn-glycerol(16:1(9Z)/20:5(5Z,8Z,11Z,14Z,17Z)) + Phosphatidylcholine(14:0/16:0) = 1-14:0-2-lysophosphatidylcholine + Triacylglycerol (16:1(9Z)/20:5(5Z,8Z,11Z,14Z,17Z)/16:0)
Not balanced or not checked.

The same reaction in each source database:
- BiGG PLDAGAT_HDE_EPA_PALM_PC_1_c (Phospholipid: diacylglycerol acyltransferase (16:1(9Z)/20:5(5Z,8Z,11Z,14Z,17Z)/16:0)): 1-14:0-2-lysophosphatidylcholine + Triacylglycerol (16:1(9Z)/20:5(5Z,8Z,11Z,14Z,17Z)/16:0) = 1,2-Diacyl-sn-glycerol(16:1(9Z)/20:5(5Z,8Z,11Z,14Z,17Z)) + Phosphatidylcholine(14:0/16:0)
